# Fludrocortisone (INN)
KEGG drug D07967
Also called: Astonin-H (TN)

[Properties]
Formula: C21H29FO5
Exact mass: 380.1999
Mol weight: 380.45

[Efficacy]
Salts metabolic regulator

[Targets]
NR3C2 (MR)

[Pathways of the targets]
Aldosterone-regulated sodium reabsorption (hsa04960)

[Class]
Anti-inflammatory
DG01955  Corticosteroid

[Classification]
Anatomical Therapeutic Chemical (ATC) classification > H SYSTEMIC HORMONAL PREPARATIONS, EXCL. SEX HORMONES AND INSULINS > H02 CORTICOSTEROIDS FOR SYSTEMIC USE > H02A CORTICOSTEROIDS FOR SYSTEMIC USE, PLAIN > H02AA Mineralocorticoids > H02AA02 Fludrocortisone
Drug groups > Anti-inflammatory > DG01955  Corticosteroid > DG00506  Fludrocortisone
Target-based classification of drugs > Nuclear receptors > Estrogen like receptors > 3-Ketosteroid receptor > NR3C2 (MR)

[Comment]
mineralocorticoid
Same as: C07004
ATC code: H02AA02
Chemical structure group: DG00506
Product (DG00506): D00986<JP/US>

[Cross-references]
CAS: 127-31-1
PubChem: 96024662
PDB-CCD: ZK5[PDBj]
LigandBox: D07967
NIKKAJI: J10.052H
